Curated chemical-gene interactions, Comparative Toxicogenomics Database
Organism: Homo sapiens

Interactions in context:
- AKR1C3 protein results in increased reduction of and affects the activity of the compound (PMID 21910479)
- AKR7A2 protein results in increased reduction of and affects the activity of the compound (PMID 21910479)

Compound: benz(a)anthracene-3,4-dione (MeSH C495787)
